Dixdc1 (MGI:MGI:2679721)
Organism: Mus musculus
Type: Gene Ontology causal activity model

Annotated activities:
- Dixdc1 has protein domain specific binding; input Axin1 [PMID 15579909]